One subsystem of Curated model of A. baumannii AYE (BioModels MODEL2406250007), a genome-scale metabolic model of Acinetobacter baumannii AYE: 1 reaction and 3 genes.

- H+ [extracellular space] + L-Tryptophan [extracellular space] => H+ [cytosol] + L-Tryptophan [cytosol]. L tryptophan reversible transport via proton symport, encoded by ABAYE_RS05610 or ABAYE_RS00900 or ABAYE_RS04155.

Subsystem: TRP transport